VPREB1: pathway-derived functional interactions
Reactome functional interaction network. Organism: Homo sapiens.

VPREB1 is functionally linked, without direction, to [same complex, shared input] IGHM, IGHV, IGHV1-2, IGHV1-46, IGHV1-69, IGHV2-5, IGHV2-70, IGHV3-11, IGHV3-13, IGHV3-23, IGHV3-30, IGHV3-33, IGHV3-48, IGHV3-53, IGHV3-7, IGHV3-9, IGHV4-34, IGHV4-39, IGHV4-59, IGHV7-81.
VPREB1 is functionally linked, without direction, to [same complex] IGLL1.